A KEGG ortholog group

Pathways:
- Nonribosomal peptide structures (map01054)

Functional classification:
- KEGG Orthology (KO) > Brite Hierarchies > Protein families: metabolism > Polyketide biosynthesis proteins
- Polyketide biosynthesis proteins > Polyketide synthase (PKS) > PKS-NRPS hybrid > Bacterial type (modular) > Colibactin synthetase

Name of this ortholog: colibactin biosynthesis polyketide synthase
KEGG ortholog K26574
Symbol: clbC

Cross-references:
- COG: COG3321

References:
- Nougayrede JP et al. Escherichia coli induces DNA double-strand breaks in eukaryotic cells. Science 313:848-51 (2006) PMID:16902142
- Tang JW et al. Biosynthesis and bioactivities of microbial genotoxin colibactins. Nat Prod Rep 39:991-1014 (2022) PMID:35288725
